Genome-scale metabolic model of Staphylococcus epidermidis ATCC 12228 (BioModels MODEL2012220002): sep00625
Organism: Staphylococcus epidermidis ATCC 12228
4 reactions and 5 genes.

reaction | equation | compartment | EC | gene rule | PMID
Alcohol dehydrogenase (ethanol) | Ethanol + NAD+ <-> Acetaldehyde + H+ + NADH | cytosol | 1.1.1.1, 1.1.1.71 | NP_763930.1 | -
Acetaldehyde dehydrogenase (acetylating) | Acetaldehyde + CoA + NAD+ <-> Acetyl-CoA + H+ + NADH | cytosol | 1.2.1.10 | NP_764061.1 | -
Aldehyde dehydrogenase (acetaldehyde, NAD) | Acetaldehyde + H2O + NAD+ -> Acetate + 2 H+ + NADH | cytosol | 1.2.1.3, 1.2.1.5 | NP_765158.1 and NP_765626.1 | -
Succinate-semialdehyde dehydrogenase (NADP) | H2O + NADP+ + Succinic semialdehyde -> 2 H+ + NADPH + Succinate | cytosol | 1.2.1.16, 1.2.1.79 | NP_765275.1 | -